Automatic matches of the figure's words to Homo sapiens gene names (unchecked): CBL, DNM2, CLTA, CRK, ILK, WASL, RHOA, VCL

Caption: Bacterial invasion of epithelial cells pathway (KEGG ID:hsa05100) in the CoPS vs. H comparison. One of the most important pathways enriched by the differentially-expressed miRNAs. The green frame represents pathway-engaged genes. The target genes identified by the differential expression of miRNAs are marked yellow (included in one pathway) or orange (included in more than one pathway). Black arrows denote a molecular interaction or relation; dotted arrows represent an indirect link or unknown reaction. CDH1—E-Cadherin (Epithelial), CTNNB1—Catenin Beta 1, CTNNA1—Catenin Alpha 1, ARHGAP—GEM Interacting Protein, MET—MET Proto-Oncogene, Gab1—GRB2 Associated Binding Protein 1, CRK—CRK Proto-Oncogene, PIK3R1—Phosphoinositide-3-Kinase Regulatory Subunit 1, DOCK1—Dedicator Of Cytokinesis 1, CDC42—Cell Division Cycle 42, WASL—WASP Like Actin Nucleation Promoting Factor, RAC1—Rac Family Small GTPase 1, WASF2—WASP Family Member 2, ARPC1A—Actin Related Protein 2/3 Complex Subunit 1A, ACTG1—Actin Gamma 1, SEPT9—Septin 9, CBL—Cbl Proto-Oncogene, SHC1—SHC Adaptor Protein 1, CD2AP—CD2 Associated Protein, DNM2—Dynamin 2, CLTA—Clathrin Light Chain A, CAV2—Caveolin 2, CTTN—Cortactin, Src—SRC Proto-Oncogene, PTK2—Protein Tyrosine Kinase 2, Paxilin—PXN, FN1—Fibronectin 1, ITGA5—Integrin Subunit Alpha 5, ILK—Integrin Linked Kinase, CDC42—Cell Division Cycle 42, WASL—WASP Like Actin Nucleation Promoting Factor, RAC1—Rac Family Small GTPase 1, WASF2—WASP Family Member 2, ARHGEF2—Rho/Rac Guanine Nucleotide Exchange Factor 2, RhoG—Ras Homolog Family Member G, ELMO1—Engulfment And Cell Motility 1, DOCK1—Dedicator Of Cytokinesis 1, CRK—CRK Proto-Oncogene, MAD2L2—Mitotic Arrest Deficient 2 Like 2, RHOA—Ras Homolog Family Member A, ARPC1A—Actin Related Protein 2/3 Complex Subunit 1A, ACTG1—Actin Gamma 1, VCL—Vinculin.
Paper: MicroRNA expression profile in bovine mammary gland parenchyma infected by coagulase-positive or coagulase-negative staphylococci. Emilia Bagnicka, et al. Vet Res. 2021;52:41. PMC7937231, F8
Pathway figure: Bacterial invasion of epithelial cells pathway (KEGG ID:hsa05100) in the CoPS vs
